Immune evasion by coronaviruses
Revisiting Pleiotropic Effects of Type I Interferons: Rationale for Its Prophylactic and Therapeutic Use Against SARS-CoV-2. Diana Garcia-del-Barco, et al. Front Immunol. 2021;12:655528. PMC8033157, F3

Immune evasion by coronaviruses. The image schematically represents how viral proteins of Betacoronavirus (green: SARS-CoV, red: SARS-CoV-2, and purple MERS-CoV) are capable of inhibit different events of the immune response such as pathogen detection, IFN production, IFN signaling, and ISG functions. Each viral protein blocks one or more key signaling proteins. First, viruses modify their nucleic acids to avoid being recognized by cytosolic receptors. Viral RNA can be guanosine-capped and methylated at the 5’ end by SARS-CoV nonstructural proteins (nsp 10, nsp14, nsp15, and nsp16), allowing the virus to efficiently evade recognition of host dsRNA sensors (–). Viral proteins inactivate key intermediates in the recognition of pathogens, for example, RIG-I activation is blocked by SARS-CoV N protein () and M protein the latter is physically associated with RIG-I (). Additionally, other viral proteins inhibit different intermediate steps in the signaling cascade for the production of IFN, for example: ORF9b from SARS-CoV-2 and SARS-CoV indirectly interact with MAVS in mitochondria (, ). Signaling through STING in the endoplasmic reticulum is antagonized by SARS-CoV nsp3 (). Viral proteins interfere with complex formation such as TBK-1, which is inhibited by SARS-CoV M and MERS-CoV ORF4b (, ). Also, SARS-CoV-2 nsp13 and nsp15 interfere with TBK-1 signaling and IRF3 activation (). Phosphorylation reactions and translocation to the nucleus of key proteins in the signaling cascade are also targeted by viral proteins, for example, SARS-CoV nsp3, N, ORF3b and ORF6 (, ). Viral proteins are even capable of inhibiting the function of transcriptional factors specific for the induction of INFs and proinflammatory cytokines. Proteins of MERS such as ORF 4a, ORF 4b, ORF 5, and M inhibit IRF-3/IRF-7 function and ORF 4a inhibits NF-κB function (). Additionally, nsp1 protein of SARS-CoV and SARS-CoV-2 suppresses host gene expression by promoting mRNA degradation leading to a strong protein synthesis inhibition, including proteins involved in host innate immune functions (, ). The right panel shows how several viral proteins block IFN signaling, SARS-CoV ORF3a protein induces degradation of IFN alpha-receptor subunit 1 (IFNAR1) (). SARS-CoV nsp1 significantly inhibited IFN-dependent signaling by decreasing the phosphorylation levels of STAT1 (). Additionally, SARS-CoV ORF6 protein inhibits nuclear translocation but not phosphorylation of STAT1, this occurs through the recruitment of karyopherin (α2 and β1) in the endoplasmic reticulum, thus preventing the translocation of the ISGF-3 complex to the nucleus (). Finally, coronaviruses inhibit the effector function of ISGs, for example, MERS-COV ORF4b antagonizes activation of the OAS-RNase L pathway through its 2,5–phosphodiesterase activity that degrades the products of OAS (2,5 oligoA) which prevent activation of RNase L (). Nsp3 encoded by SARS-CoV-2 is responsible for the suppression of host innate immune responses through the reversal post-translational modification of proteins performed by ISG15 (). For further details visit ().

Text mining of the figure suggests these Homo sapiens genes: TLR4, ACE2, ADAM17, TYK2, STAT2, TRAF3, IRF9, TRAF6, TBK1, RNASEL, RNASE1, ISG15, CGAS, SAMD9L, IRF3, IRF7, MAVS, NF2
